Organism: Homo sapiens
Source: DIANA-TarBase

Experimentally supported targets (36):
ZNF827, PLOD2, IPO7, FBXO25, STX16, RBM3, GATAD1, BTG1, PPARGC1A, TRAM1, KMT2A, ZNFX1, CSF1, MAPK8IP1, CXCL8, MAP3K2, AGPS, ADAM9, SLC30A7, CFLAR, EBNA1BP2, KIF13A, YLPM1, DYNLL2, DYNLT3,
PPP1R37, G6PC2, EEF2, CCND2, ZNF19, NUP98, MARCHF5, MAPK9, DDX21, CRIM1, CENPN

microRNA: hsa-miR-520c-3p
